# The Starch-binding Domain-containing Protein, Stbd1 (Stbd1) Family (TC 9.B.207)

Transporter Classification Database family. Class 9: Incompletely Characterized Transport Systems; subclass 9.B: Putative transport proteins.

A small fraction of cellular glycogen is transported to and degraded in lysosomes by acid α-glucosidase (GAA) in mammals. Stbd1 may participate in glycogen trafficking to lysosomes. In GAA/Stbd1 double knockout mice, glycogen accumulation in skeletal and cardiac muscles was not affected, but glycogen content in liver was reduced by 73% at age of 3 months and 60% at 13 months compared with GAA knockout mice, indicating that the transport of glycogen to lysosomes was suppressed in liver by the loss of Stbd1. Exogenous expression of human Stbd1 in KO mice restored the liver lysosomal glycogen content to the level of GAA knockout mice. The results suggest that Stbd1 plays a role in glycogen transport to lysosomes in liver. The N-terminal transmembrane region and the C-terminal CBM20 domain seem to be critical for this function (Sun et al. 2016). Stbd1 has 358 aas and a lingle N-terminal TMS.